anacetrapib
Mus musculus, Comparative Toxicogenomics Database, MeSH C530884

Interactions in context:
- ABCA1 protein promotes the reaction [anacetrapib results in increased export of Cholesterol, HDL] (PMID 20448206)
- ABCG1 protein promotes the reaction [anacetrapib results in increased export of Cholesterol, HDL] (PMID 20448206)
- anacetrapib inhibits the reaction [Lipid A results in increased expression of CCL3 mRNA] (PMID 20448206)
- anacetrapib inhibits the reaction [Lipid A results in increased expression of IL6 mRNA] (PMID 20448206)
- anacetrapib inhibits the reaction [Lipid A results in increased expression of TNF mRNA] (PMID 20448206)

Effects on cell and tissue processes:
- anacetrapib results in increased positive regulation of aldosterone biosynthetic process, in 3T3-L1 Cells (PMID 25617244)
- anacetrapib results in increased positive regulation of superoxide anion generation, in 3T3-L1 Cells (PMID 25617244)
